succinoglycan biosynthesis in an organism that the file does not name
Subsystem of OptFlux repository model iCyp752, a genome-scale metabolic model of an organism that the file does not name. It holds 1 reaction and 4 genes.
The model file names no subsystems; reactions are grouped by the subsystem or pathway that their identifiers have in BiGG, VMH, KEGG or MetaCyc, so a group may be only a fragment of its pathway.

1. UDP galactose:undecaprenyl-phosphate galactose phosphotransferase (rxn01119), EC 2.7.8.6
   UDP-galactose + Undecaprenylphosphate <=> UMP + alpha-D-Galactosyl-diphosphoundecaprenol  (cytosol)
   Genes: (PCC8801_1569 or PCC8801_2782 or PCC8801_3367) and (PCC8801_4384)

Genes: PCC8801_1569, PCC8801_2782, PCC8801_3367, PCC8801_4384